Cd2ap mouse PMID:15213232
GO-CAM causal activity model. Organism: Mus musculus.
Gene products: Cd2ap

Activities:
1. activity of Cd2ap [mutant phenotype: PMID 15213232]
   occurs in: podocyte [PMID 15213232]
   is causally upstream of or within response to transforming growth factor beta [mutant phenotype: PMID 15213232]
2. activity of Cd2ap [mutant phenotype: PMID 15213232]
   occurs in: podocyte [PMID 15213232]
   is causally upstream of or within apoptotic process [mutant phenotype: PMID 15213232]
3. activity of Cd2ap [mutant phenotype: PMID 15213232]
   occurs in: podocyte [PMID 15213232]
   is causally upstream of or within gene expression [mutant phenotype: PMID 15213232]
4. activity of Cd2ap [mutant phenotype: PMID 15213232]
   is causally upstream of or within kidney development [mutant phenotype: PMID 15213232]
5. activity of Cd2ap [mutant phenotype: PMID 15213232]
   is causally upstream of or within phosphatidylinositol 3-kinase/protein kinase B signal transduction [mutant phenotype: PMID 15213232]
6. activity of Cd2ap [mutant phenotype: PMID 15213232]
   is causally upstream of or within stress-activated MAPK cascade [mutant phenotype: PMID 15213232]